NUSAP1: pathway-derived functional interactions
Reactome functional interaction network. Organism: Homo sapiens.

NUSAP1 is acted on by [expression control] E2F1.